Regulon: UgtR regulon
Organism: Thermotoga naphthophila RKU-10
Source: RegPrecise 3
Regulator type: Transcription factor
Regulation mode: repressor
Size: 8 genes in 1 operons
Method: comparative genomics reconstruction; positions are relative to the first gene's start codon
Biological process: Sugar utilization
Regulator family: RpiR
Regulator locus tag: Tnap_1564
Regulog: UgtR - Thermotogales

Regulated operons:
- ugtE-ugtF-ugtG-ugtK-TM1231-TM1230-TM1229-ugtR. Site: GTAGAAAATTTTCTAT at -59 (score 6.2). Genes: ugtE (Tnap_1557): hypothetical sugar ABC transporter, solute-binding protein UgtE; ugtF (Tnap_1558): hypothetical sugar ABC transporter, membrane protein UgtF; ugtG (Tnap_1559): hypothetical sugar ABC transporter, membrane protein UgtG; ugtK (Tnap_1560): hypothetical sugar ABC transporter, ATP-binding protein UgtK; TM1231 (Tnap_1561): alpha-mannosidase-related protein, family 38; TM1230 (Tnap_1562): glycosyl transferase group 1; TM1229 (Tnap_1563): glycosyl transferase family 2; ugtR (Tnap_1564): predicted sugar catabolic transcriptional regulator UgtR, RpiR family.
